Curated chemical-gene interactions, Comparative Toxicogenomics Database (part 3 of 8)
Organism: Homo sapiens

- [NOG protein co-treated with the compound co-treated with dorsomorphin co-treated with 4-(5-benzo(1,3)dioxol-5-yl-4-pyridin-2-yl-1H-imidazol-2-yl)benzamide] results in increased expression of DSP mRNA (PMID 27188386)
- [NOG protein co-treated with the compound co-treated with dorsomorphin co-treated with 4-(5-benzo(1,3)dioxol-5-yl-4-pyridin-2-yl-1H-imidazol-2-yl)benzamide] results in decreased expression of DSTYK mRNA (PMID 27188386)
- [NOG protein co-treated with the compound co-treated with dorsomorphin co-treated with 4-(5-benzo(1,3)dioxol-5-yl-4-pyridin-2-yl-1H-imidazol-2-yl)benzamide] results in increased expression of DTNA mRNA (PMID 27188386)
- [NOG protein co-treated with the compound co-treated with dorsomorphin co-treated with 4-(5-benzo(1,3)dioxol-5-yl-4-pyridin-2-yl-1H-imidazol-2-yl)benzamide] results in increased expression of DUBR mRNA (PMID 27188386)
- [NOG protein co-treated with the compound co-treated with dorsomorphin co-treated with 4-(5-benzo(1,3)dioxol-5-yl-4-pyridin-2-yl-1H-imidazol-2-yl)benzamide] results in increased expression of DUSP1 mRNA (PMID 27188386)
- [NOG protein co-treated with the compound co-treated with dorsomorphin co-treated with 4-(5-benzo(1,3)dioxol-5-yl-4-pyridin-2-yl-1H-imidazol-2-yl)benzamide] results in increased expression of DUSP10 mRNA (PMID 27188386)
- [NOG protein co-treated with the compound co-treated with dorsomorphin co-treated with 4-(5-benzo(1,3)dioxol-5-yl-4-pyridin-2-yl-1H-imidazol-2-yl)benzamide] results in increased expression of DUSP14 mRNA (PMID 27188386)
- [NOG protein co-treated with the compound co-treated with dorsomorphin co-treated with 4-(5-benzo(1,3)dioxol-5-yl-4-pyridin-2-yl-1H-imidazol-2-yl)benzamide] results in increased expression of DUSP2 mRNA (PMID 27188386)
- [NOG protein co-treated with the compound co-treated with dorsomorphin co-treated with 4-(5-benzo(1,3)dioxol-5-yl-4-pyridin-2-yl-1H-imidazol-2-yl)benzamide] results in increased expression of DUSP5 mRNA (PMID 27188386)
- [NOG protein co-treated with the compound co-treated with dorsomorphin co-treated with 4-(5-benzo(1,3)dioxol-5-yl-4-pyridin-2-yl-1H-imidazol-2-yl)benzamide] results in increased expression of DUSP8 mRNA (PMID 27188386)
- [NOG protein co-treated with the compound co-treated with dorsomorphin co-treated with 4-(5-benzo(1,3)dioxol-5-yl-4-pyridin-2-yl-1H-imidazol-2-yl)benzamide] results in increased expression of EAF2 mRNA (PMID 27188386)
- [NOG protein co-treated with the compound co-treated with dorsomorphin co-treated with 4-(5-benzo(1,3)dioxol-5-yl-4-pyridin-2-yl-1H-imidazol-2-yl)benzamide] results in increased expression of EDN1 mRNA (PMID 27188386)
- [NOG protein co-treated with the compound co-treated with dorsomorphin co-treated with 4-(5-benzo(1,3)dioxol-5-yl-4-pyridin-2-yl-1H-imidazol-2-yl)benzamide] results in decreased expression of EEF1AKMT2 mRNA (PMID 27188386)
- [NOG protein co-treated with the compound co-treated with dorsomorphin co-treated with 4-(5-benzo(1,3)dioxol-5-yl-4-pyridin-2-yl-1H-imidazol-2-yl)benzamide] results in decreased expression of EFHC2 mRNA (PMID 27188386)
- [NOG protein co-treated with the compound co-treated with dorsomorphin co-treated with 4-(5-benzo(1,3)dioxol-5-yl-4-pyridin-2-yl-1H-imidazol-2-yl)benzamide] results in increased expression of EFNA1 mRNA (PMID 27188386)
- [NOG protein co-treated with the compound co-treated with dorsomorphin co-treated with 4-(5-benzo(1,3)dioxol-5-yl-4-pyridin-2-yl-1H-imidazol-2-yl)benzamide] results in increased expression of EGF mRNA (PMID 27188386)
- [NOG protein co-treated with the compound co-treated with dorsomorphin co-treated with 4-(5-benzo(1,3)dioxol-5-yl-4-pyridin-2-yl-1H-imidazol-2-yl)benzamide] results in decreased expression of EGFL7 mRNA (PMID 27188386)
- [NOG protein co-treated with the compound co-treated with dorsomorphin co-treated with 4-(5-benzo(1,3)dioxol-5-yl-4-pyridin-2-yl-1H-imidazol-2-yl)benzamide] results in decreased expression of EID3 mRNA (PMID 27188386)
- [NOG protein co-treated with the compound co-treated with dorsomorphin co-treated with 4-(5-benzo(1,3)dioxol-5-yl-4-pyridin-2-yl-1H-imidazol-2-yl)benzamide] results in decreased expression of EIF4E3 mRNA (PMID 27188386)
- [NOG protein co-treated with the compound co-treated with dorsomorphin co-treated with 4-(5-benzo(1,3)dioxol-5-yl-4-pyridin-2-yl-1H-imidazol-2-yl)benzamide] results in increased expression of ELF3 mRNA (PMID 27188386)
- [NOG protein co-treated with the compound co-treated with dorsomorphin co-treated with 4-(5-benzo(1,3)dioxol-5-yl-4-pyridin-2-yl-1H-imidazol-2-yl)benzamide] results in increased expression of ELF4 mRNA (PMID 27188386)
- [NOG protein co-treated with the compound co-treated with dorsomorphin co-treated with 4-(5-benzo(1,3)dioxol-5-yl-4-pyridin-2-yl-1H-imidazol-2-yl)benzamide] results in increased expression of ELF5 mRNA (PMID 27188386)
- [NOG protein co-treated with the compound co-treated with dorsomorphin co-treated with 4-(5-benzo(1,3)dioxol-5-yl-4-pyridin-2-yl-1H-imidazol-2-yl)benzamide] results in increased expression of ELK3 mRNA (PMID 27188386)
- [NOG protein co-treated with the compound co-treated with dorsomorphin co-treated with 4-(5-benzo(1,3)dioxol-5-yl-4-pyridin-2-yl-1H-imidazol-2-yl)benzamide] results in increased expression of ELMOD1 mRNA (PMID 27188386)
- [NOG protein co-treated with the compound co-treated with dorsomorphin co-treated with 4-(5-benzo(1,3)dioxol-5-yl-4-pyridin-2-yl-1H-imidazol-2-yl)benzamide] results in increased expression of ENSA mRNA (PMID 27188386)
- [NOG protein co-treated with the compound co-treated with dorsomorphin co-treated with 4-(5-benzo(1,3)dioxol-5-yl-4-pyridin-2-yl-1H-imidazol-2-yl)benzamide] results in increased expression of EOGT mRNA (PMID 27188386)
- [NOG protein co-treated with the compound co-treated with dorsomorphin co-treated with 4-(5-benzo(1,3)dioxol-5-yl-4-pyridin-2-yl-1H-imidazol-2-yl)benzamide] results in increased expression of EPAS1 mRNA (PMID 27188386)
- [NOG protein co-treated with the compound co-treated with dorsomorphin co-treated with 4-(5-benzo(1,3)dioxol-5-yl-4-pyridin-2-yl-1H-imidazol-2-yl)benzamide] results in increased expression of EPB41L3 mRNA (PMID 27188386)
- [NOG protein co-treated with the compound co-treated with dorsomorphin co-treated with 4-(5-benzo(1,3)dioxol-5-yl-4-pyridin-2-yl-1H-imidazol-2-yl)benzamide] results in increased expression of EPB41L5 mRNA (PMID 27188386)
- [NOG protein co-treated with the compound co-treated with dorsomorphin co-treated with 4-(5-benzo(1,3)dioxol-5-yl-4-pyridin-2-yl-1H-imidazol-2-yl)benzamide] results in increased expression of EPCAM mRNA (PMID 27188386)
- [NOG protein co-treated with the compound co-treated with dorsomorphin co-treated with 4-(5-benzo(1,3)dioxol-5-yl-4-pyridin-2-yl-1H-imidazol-2-yl)benzamide] results in increased expression of EPDR1 mRNA (PMID 27188386)
- [NOG protein co-treated with the compound co-treated with dorsomorphin co-treated with 4-(5-benzo(1,3)dioxol-5-yl-4-pyridin-2-yl-1H-imidazol-2-yl)benzamide] results in increased expression of EPHA2 mRNA (PMID 27188386)
- [NOG protein co-treated with the compound co-treated with dorsomorphin co-treated with 4-(5-benzo(1,3)dioxol-5-yl-4-pyridin-2-yl-1H-imidazol-2-yl)benzamide] results in decreased expression of EPHB1 mRNA (PMID 27188386)
- [NOG protein co-treated with the compound co-treated with dorsomorphin co-treated with 4-(5-benzo(1,3)dioxol-5-yl-4-pyridin-2-yl-1H-imidazol-2-yl)benzamide] results in decreased expression of EPHB2 mRNA (PMID 27188386)
- [NOG protein co-treated with the compound co-treated with dorsomorphin co-treated with 4-(5-benzo(1,3)dioxol-5-yl-4-pyridin-2-yl-1H-imidazol-2-yl)benzamide] results in increased expression of EPN3 mRNA (PMID 27188386)
- [NOG protein co-treated with the compound co-treated with dorsomorphin co-treated with 4-(5-benzo(1,3)dioxol-5-yl-4-pyridin-2-yl-1H-imidazol-2-yl)benzamide] results in increased expression of EPS8L2 mRNA (PMID 27188386)
- [NOG protein co-treated with the compound co-treated with dorsomorphin co-treated with 4-(5-benzo(1,3)dioxol-5-yl-4-pyridin-2-yl-1H-imidazol-2-yl)benzamide] results in increased expression of EPSTI1 mRNA (PMID 27188386)
- [NOG protein co-treated with the compound co-treated with dorsomorphin co-treated with 4-(5-benzo(1,3)dioxol-5-yl-4-pyridin-2-yl-1H-imidazol-2-yl)benzamide] results in decreased expression of ERAP1 mRNA (PMID 27188386)
- [NOG protein co-treated with the compound co-treated with dorsomorphin co-treated with 4-(5-benzo(1,3)dioxol-5-yl-4-pyridin-2-yl-1H-imidazol-2-yl)benzamide] results in decreased expression of ERICH1 mRNA (PMID 27188386)
- [NOG protein co-treated with the compound co-treated with dorsomorphin co-treated with 4-(5-benzo(1,3)dioxol-5-yl-4-pyridin-2-yl-1H-imidazol-2-yl)benzamide] results in increased expression of ERICH5 mRNA (PMID 27188386)
- [NOG protein co-treated with the compound co-treated with dorsomorphin co-treated with 4-(5-benzo(1,3)dioxol-5-yl-4-pyridin-2-yl-1H-imidazol-2-yl)benzamide] results in decreased expression of ERO1B mRNA (PMID 27188386)
- [NOG protein co-treated with the compound co-treated with dorsomorphin co-treated with 4-(5-benzo(1,3)dioxol-5-yl-4-pyridin-2-yl-1H-imidazol-2-yl)benzamide] results in increased expression of ERP27 mRNA (PMID 27188386)
- [NOG protein co-treated with the compound co-treated with dorsomorphin co-treated with 4-(5-benzo(1,3)dioxol-5-yl-4-pyridin-2-yl-1H-imidazol-2-yl)benzamide] results in increased expression of ERVMER61-1 mRNA (PMID 27188386)
- [NOG protein co-treated with the compound co-treated with dorsomorphin co-treated with 4-(5-benzo(1,3)dioxol-5-yl-4-pyridin-2-yl-1H-imidazol-2-yl)benzamide] results in increased expression of ESRP2 mRNA (PMID 27188386)
- [NOG protein co-treated with the compound co-treated with dorsomorphin co-treated with 4-(5-benzo(1,3)dioxol-5-yl-4-pyridin-2-yl-1H-imidazol-2-yl)benzamide] results in increased expression of ETNK1 mRNA (PMID 27188386)
- [NOG protein co-treated with the compound co-treated with dorsomorphin co-treated with 4-(5-benzo(1,3)dioxol-5-yl-4-pyridin-2-yl-1H-imidazol-2-yl)benzamide] results in increased expression of ETS1 mRNA (PMID 27188386)
- [NOG protein co-treated with the compound co-treated with dorsomorphin co-treated with 4-(5-benzo(1,3)dioxol-5-yl-4-pyridin-2-yl-1H-imidazol-2-yl)benzamide] results in decreased expression of EVC2 mRNA (PMID 27188386)
- [NOG protein co-treated with the compound co-treated with dorsomorphin co-treated with 4-(5-benzo(1,3)dioxol-5-yl-4-pyridin-2-yl-1H-imidazol-2-yl)benzamide] results in decreased expression of EXD3 mRNA (PMID 27188386)
- [NOG protein co-treated with the compound co-treated with dorsomorphin co-treated with 4-(5-benzo(1,3)dioxol-5-yl-4-pyridin-2-yl-1H-imidazol-2-yl)benzamide] results in increased expression of F2RL2 mRNA (PMID 27188386)
- [NOG protein co-treated with the compound co-treated with dorsomorphin co-treated with 4-(5-benzo(1,3)dioxol-5-yl-4-pyridin-2-yl-1H-imidazol-2-yl)benzamide] results in increased expression of F3 mRNA (PMID 27188386)
- [NOG protein co-treated with the compound co-treated with dorsomorphin co-treated with 4-(5-benzo(1,3)dioxol-5-yl-4-pyridin-2-yl-1H-imidazol-2-yl)benzamide] results in increased expression of F5 mRNA (PMID 27188386)
- [NOG protein co-treated with the compound co-treated with dorsomorphin co-treated with 4-(5-benzo(1,3)dioxol-5-yl-4-pyridin-2-yl-1H-imidazol-2-yl)benzamide] results in increased expression of FAM110C mRNA (PMID 27188386)
- [NOG protein co-treated with the compound co-treated with dorsomorphin co-treated with 4-(5-benzo(1,3)dioxol-5-yl-4-pyridin-2-yl-1H-imidazol-2-yl)benzamide] results in decreased expression of FAM124A mRNA (PMID 27188386)
- [NOG protein co-treated with the compound co-treated with dorsomorphin co-treated with 4-(5-benzo(1,3)dioxol-5-yl-4-pyridin-2-yl-1H-imidazol-2-yl)benzamide] results in increased expression of FAM13C mRNA (PMID 27188386)
- [NOG protein co-treated with the compound co-treated with dorsomorphin co-treated with 4-(5-benzo(1,3)dioxol-5-yl-4-pyridin-2-yl-1H-imidazol-2-yl)benzamide] results in decreased expression of FAM149A mRNA (PMID 27188386)
- [NOG protein co-treated with the compound co-treated with dorsomorphin co-treated with 4-(5-benzo(1,3)dioxol-5-yl-4-pyridin-2-yl-1H-imidazol-2-yl)benzamide] results in increased expression of FAM162B mRNA (PMID 27188386)
- [NOG protein co-treated with the compound co-treated with dorsomorphin co-treated with 4-(5-benzo(1,3)dioxol-5-yl-4-pyridin-2-yl-1H-imidazol-2-yl)benzamide] results in increased expression of FAM169A mRNA (PMID 27188386)
- [NOG protein co-treated with the compound co-treated with dorsomorphin co-treated with 4-(5-benzo(1,3)dioxol-5-yl-4-pyridin-2-yl-1H-imidazol-2-yl)benzamide] results in decreased expression of FAM222A mRNA (PMID 27188386)
- [NOG protein co-treated with the compound co-treated with dorsomorphin co-treated with 4-(5-benzo(1,3)dioxol-5-yl-4-pyridin-2-yl-1H-imidazol-2-yl)benzamide] results in increased expression of FAM241A mRNA (PMID 27188386)
- [NOG protein co-treated with the compound co-treated with dorsomorphin co-treated with 4-(5-benzo(1,3)dioxol-5-yl-4-pyridin-2-yl-1H-imidazol-2-yl)benzamide] results in increased expression of FAM89A mRNA (PMID 27188386)
- [NOG protein co-treated with the compound co-treated with dorsomorphin co-treated with 4-(5-benzo(1,3)dioxol-5-yl-4-pyridin-2-yl-1H-imidazol-2-yl)benzamide] results in increased expression of FAS mRNA (PMID 27188386)
- [NOG protein co-treated with the compound co-treated with dorsomorphin co-treated with 4-(5-benzo(1,3)dioxol-5-yl-4-pyridin-2-yl-1H-imidazol-2-yl)benzamide] results in increased expression of FBLIM1 mRNA (PMID 27188386)
- [NOG protein co-treated with the compound co-treated with dorsomorphin co-treated with 4-(5-benzo(1,3)dioxol-5-yl-4-pyridin-2-yl-1H-imidazol-2-yl)benzamide] results in decreased expression of FBXO9 mRNA (PMID 27188386)
- [NOG protein co-treated with the compound co-treated with dorsomorphin co-treated with 4-(5-benzo(1,3)dioxol-5-yl-4-pyridin-2-yl-1H-imidazol-2-yl)benzamide] results in increased expression of FECH mRNA (PMID 27188386)
- [NOG protein co-treated with the compound co-treated with dorsomorphin co-treated with 4-(5-benzo(1,3)dioxol-5-yl-4-pyridin-2-yl-1H-imidazol-2-yl)benzamide] results in decreased expression of FEZ1 mRNA (PMID 27188386)
- [NOG protein co-treated with the compound co-treated with dorsomorphin co-treated with 4-(5-benzo(1,3)dioxol-5-yl-4-pyridin-2-yl-1H-imidazol-2-yl)benzamide] results in decreased expression of FEZF2 mRNA (PMID 27188386)
- [NOG protein co-treated with the compound co-treated with dorsomorphin co-treated with 4-(5-benzo(1,3)dioxol-5-yl-4-pyridin-2-yl-1H-imidazol-2-yl)benzamide] results in increased expression of FGB mRNA (PMID 27188386)
- [NOG protein co-treated with the compound co-treated with dorsomorphin co-treated with 4-(5-benzo(1,3)dioxol-5-yl-4-pyridin-2-yl-1H-imidazol-2-yl)benzamide] results in decreased expression of FGF9 mRNA (PMID 27188386)
- [NOG protein co-treated with the compound co-treated with dorsomorphin co-treated with 4-(5-benzo(1,3)dioxol-5-yl-4-pyridin-2-yl-1H-imidazol-2-yl)benzamide] results in decreased expression of FHOD3 mRNA (PMID 27188386)
- [NOG protein co-treated with the compound co-treated with dorsomorphin co-treated with 4-(5-benzo(1,3)dioxol-5-yl-4-pyridin-2-yl-1H-imidazol-2-yl)benzamide] results in decreased expression of FKBP5 mRNA (PMID 27188386)
- [NOG protein co-treated with the compound co-treated with dorsomorphin co-treated with 4-(5-benzo(1,3)dioxol-5-yl-4-pyridin-2-yl-1H-imidazol-2-yl)benzamide] results in increased expression of FLI1 mRNA (PMID 27188386)
- [NOG protein co-treated with the compound co-treated with dorsomorphin co-treated with 4-(5-benzo(1,3)dioxol-5-yl-4-pyridin-2-yl-1H-imidazol-2-yl)benzamide] results in increased expression of FLNB mRNA (PMID 27188386)
- [NOG protein co-treated with the compound co-treated with dorsomorphin co-treated with 4-(5-benzo(1,3)dioxol-5-yl-4-pyridin-2-yl-1H-imidazol-2-yl)benzamide] results in increased expression of FLT1 mRNA (PMID 27188386)
- [NOG protein co-treated with the compound co-treated with dorsomorphin co-treated with 4-(5-benzo(1,3)dioxol-5-yl-4-pyridin-2-yl-1H-imidazol-2-yl)benzamide] results in increased expression of FN1 mRNA (PMID 27188386)
- [NOG protein co-treated with the compound co-treated with dorsomorphin co-treated with 4-(5-benzo(1,3)dioxol-5-yl-4-pyridin-2-yl-1H-imidazol-2-yl)benzamide] results in decreased expression of FNDC4 mRNA (PMID 27188386)
- [NOG protein co-treated with the compound co-treated with dorsomorphin co-treated with 4-(5-benzo(1,3)dioxol-5-yl-4-pyridin-2-yl-1H-imidazol-2-yl)benzamide] results in decreased expression of FNDC5 mRNA (PMID 27188386)
- [NOG protein co-treated with the compound co-treated with dorsomorphin co-treated with 4-(5-benzo(1,3)dioxol-5-yl-4-pyridin-2-yl-1H-imidazol-2-yl)benzamide] results in increased expression of FOSL1 mRNA (PMID 27188386)
- [NOG protein co-treated with the compound co-treated with dorsomorphin co-treated with 4-(5-benzo(1,3)dioxol-5-yl-4-pyridin-2-yl-1H-imidazol-2-yl)benzamide] results in increased expression of FOSL2 mRNA (PMID 27188386)
- [NOG protein co-treated with the compound co-treated with dorsomorphin co-treated with 4-(5-benzo(1,3)dioxol-5-yl-4-pyridin-2-yl-1H-imidazol-2-yl)benzamide] results in increased expression of FOXC1 mRNA (PMID 27188386)
- [NOG protein co-treated with the compound co-treated with dorsomorphin co-treated with 4-(5-benzo(1,3)dioxol-5-yl-4-pyridin-2-yl-1H-imidazol-2-yl)benzamide] results in increased expression of FOXC2 mRNA (PMID 27188386)
- [NOG protein co-treated with the compound co-treated with dorsomorphin co-treated with 4-(5-benzo(1,3)dioxol-5-yl-4-pyridin-2-yl-1H-imidazol-2-yl)benzamide] results in increased expression of FOXL2 mRNA (PMID 27188386)
- [NOG protein co-treated with the compound co-treated with dorsomorphin co-treated with 4-(5-benzo(1,3)dioxol-5-yl-4-pyridin-2-yl-1H-imidazol-2-yl)benzamide] results in increased expression of FREM1 mRNA (PMID 27188386)
- [NOG protein co-treated with the compound co-treated with dorsomorphin co-treated with 4-(5-benzo(1,3)dioxol-5-yl-4-pyridin-2-yl-1H-imidazol-2-yl)benzamide] results in decreased expression of FRMD3 mRNA (PMID 27188386)
- [NOG protein co-treated with the compound co-treated with dorsomorphin co-treated with 4-(5-benzo(1,3)dioxol-5-yl-4-pyridin-2-yl-1H-imidazol-2-yl)benzamide] results in decreased expression of FRZB mRNA (PMID 27188386)
- [NOG protein co-treated with the compound co-treated with dorsomorphin co-treated with 4-(5-benzo(1,3)dioxol-5-yl-4-pyridin-2-yl-1H-imidazol-2-yl)benzamide] results in increased expression of FTH1 mRNA (PMID 27188386)
- [NOG protein co-treated with the compound co-treated with dorsomorphin co-treated with 4-(5-benzo(1,3)dioxol-5-yl-4-pyridin-2-yl-1H-imidazol-2-yl)benzamide] results in increased expression of FTL mRNA (PMID 27188386)
- [NOG protein co-treated with the compound co-treated with dorsomorphin co-treated with 4-(5-benzo(1,3)dioxol-5-yl-4-pyridin-2-yl-1H-imidazol-2-yl)benzamide] results in decreased expression of GABRA5 mRNA (PMID 27188386)
- [NOG protein co-treated with the compound co-treated with dorsomorphin co-treated with 4-(5-benzo(1,3)dioxol-5-yl-4-pyridin-2-yl-1H-imidazol-2-yl)benzamide] results in increased expression of GABRB2 mRNA (PMID 27188386)
- [NOG protein co-treated with the compound co-treated with dorsomorphin co-treated with 4-(5-benzo(1,3)dioxol-5-yl-4-pyridin-2-yl-1H-imidazol-2-yl)benzamide] results in increased expression of GABRB3 mRNA (PMID 27188386)
- [NOG protein co-treated with the compound co-treated with dorsomorphin co-treated with 4-(5-benzo(1,3)dioxol-5-yl-4-pyridin-2-yl-1H-imidazol-2-yl)benzamide] results in increased expression of GABRP mRNA (PMID 27188386)
- [NOG protein co-treated with the compound co-treated with dorsomorphin co-treated with 4-(5-benzo(1,3)dioxol-5-yl-4-pyridin-2-yl-1H-imidazol-2-yl)benzamide] results in increased expression of GADD45A mRNA (PMID 27188386)
- [NOG protein co-treated with the compound co-treated with dorsomorphin co-treated with 4-(5-benzo(1,3)dioxol-5-yl-4-pyridin-2-yl-1H-imidazol-2-yl)benzamide] results in increased expression of GADD45B mRNA (PMID 27188386)
- [NOG protein co-treated with the compound co-treated with dorsomorphin co-treated with 4-(5-benzo(1,3)dioxol-5-yl-4-pyridin-2-yl-1H-imidazol-2-yl)benzamide] results in decreased expression of GAL mRNA (PMID 27188386)
- [NOG protein co-treated with the compound co-treated with dorsomorphin co-treated with 4-(5-benzo(1,3)dioxol-5-yl-4-pyridin-2-yl-1H-imidazol-2-yl)benzamide] results in decreased expression of GALNT10 mRNA (PMID 27188386)
- [NOG protein co-treated with the compound co-treated with dorsomorphin co-treated with 4-(5-benzo(1,3)dioxol-5-yl-4-pyridin-2-yl-1H-imidazol-2-yl)benzamide] results in decreased expression of GALNT14 mRNA (PMID 27188386)
- [NOG protein co-treated with the compound co-treated with dorsomorphin co-treated with 4-(5-benzo(1,3)dioxol-5-yl-4-pyridin-2-yl-1H-imidazol-2-yl)benzamide] results in increased expression of GALNT3 mRNA (PMID 27188386)
- [NOG protein co-treated with the compound co-treated with dorsomorphin co-treated with 4-(5-benzo(1,3)dioxol-5-yl-4-pyridin-2-yl-1H-imidazol-2-yl)benzamide] results in decreased expression of GAS1 mRNA (PMID 27188386)
- [NOG protein co-treated with the compound co-treated with dorsomorphin co-treated with 4-(5-benzo(1,3)dioxol-5-yl-4-pyridin-2-yl-1H-imidazol-2-yl)benzamide] results in decreased expression of GAS2L1 mRNA (PMID 27188386)
- [NOG protein co-treated with the compound co-treated with dorsomorphin co-treated with 4-(5-benzo(1,3)dioxol-5-yl-4-pyridin-2-yl-1H-imidazol-2-yl)benzamide] results in increased expression of GASK1B mRNA (PMID 27188386)
- [NOG protein co-treated with the compound co-treated with dorsomorphin co-treated with 4-(5-benzo(1,3)dioxol-5-yl-4-pyridin-2-yl-1H-imidazol-2-yl)benzamide] results in increased expression of GATA2 mRNA (PMID 27188386)
- [NOG protein co-treated with the compound co-treated with dorsomorphin co-treated with 4-(5-benzo(1,3)dioxol-5-yl-4-pyridin-2-yl-1H-imidazol-2-yl)benzamide] results in increased expression of GATA3 mRNA (PMID 27188386)
- [NOG protein co-treated with the compound co-treated with dorsomorphin co-treated with 4-(5-benzo(1,3)dioxol-5-yl-4-pyridin-2-yl-1H-imidazol-2-yl)benzamide] results in increased expression of GATA6 mRNA (PMID 27188386)
- [NOG protein co-treated with the compound co-treated with dorsomorphin co-treated with 4-(5-benzo(1,3)dioxol-5-yl-4-pyridin-2-yl-1H-imidazol-2-yl)benzamide] results in increased expression of GCLC mRNA (PMID 27188386)
- [NOG protein co-treated with the compound co-treated with dorsomorphin co-treated with 4-(5-benzo(1,3)dioxol-5-yl-4-pyridin-2-yl-1H-imidazol-2-yl)benzamide] results in increased expression of GCLM mRNA (PMID 27188386)
- [NOG protein co-treated with the compound co-treated with dorsomorphin co-treated with 4-(5-benzo(1,3)dioxol-5-yl-4-pyridin-2-yl-1H-imidazol-2-yl)benzamide] results in increased expression of GCNA mRNA (PMID 27188386)
- [NOG protein co-treated with the compound co-treated with dorsomorphin co-treated with 4-(5-benzo(1,3)dioxol-5-yl-4-pyridin-2-yl-1H-imidazol-2-yl)benzamide] results in decreased expression of GCNT1 mRNA (PMID 27188386)
- [NOG protein co-treated with the compound co-treated with dorsomorphin co-treated with 4-(5-benzo(1,3)dioxol-5-yl-4-pyridin-2-yl-1H-imidazol-2-yl)benzamide] results in decreased expression of GDAP1L1 mRNA (PMID 27188386)
- [NOG protein co-treated with the compound co-treated with dorsomorphin co-treated with 4-(5-benzo(1,3)dioxol-5-yl-4-pyridin-2-yl-1H-imidazol-2-yl)benzamide] results in increased expression of GDF15 mRNA (PMID 27188386)
- [NOG protein co-treated with the compound co-treated with dorsomorphin co-treated with 4-(5-benzo(1,3)dioxol-5-yl-4-pyridin-2-yl-1H-imidazol-2-yl)benzamide] results in increased expression of GJB2 mRNA (PMID 27188386)
- [NOG protein co-treated with the compound co-treated with dorsomorphin co-treated with 4-(5-benzo(1,3)dioxol-5-yl-4-pyridin-2-yl-1H-imidazol-2-yl)benzamide] results in increased expression of GLIPR1 mRNA (PMID 27188386)
- [NOG protein co-treated with the compound co-treated with dorsomorphin co-treated with 4-(5-benzo(1,3)dioxol-5-yl-4-pyridin-2-yl-1H-imidazol-2-yl)benzamide] results in decreased expression of GLIS3 mRNA (PMID 27188386)
- [NOG protein co-treated with the compound co-treated with dorsomorphin co-treated with 4-(5-benzo(1,3)dioxol-5-yl-4-pyridin-2-yl-1H-imidazol-2-yl)benzamide] results in increased expression of GLRX2 mRNA (PMID 27188386)
- [NOG protein co-treated with the compound co-treated with dorsomorphin co-treated with 4-(5-benzo(1,3)dioxol-5-yl-4-pyridin-2-yl-1H-imidazol-2-yl)benzamide] results in increased expression of GLS mRNA (PMID 27188386)
- [NOG protein co-treated with the compound co-treated with dorsomorphin co-treated with 4-(5-benzo(1,3)dioxol-5-yl-4-pyridin-2-yl-1H-imidazol-2-yl)benzamide] results in increased expression of GNA14 mRNA (PMID 27188386)
- [NOG protein co-treated with the compound co-treated with dorsomorphin co-treated with 4-(5-benzo(1,3)dioxol-5-yl-4-pyridin-2-yl-1H-imidazol-2-yl)benzamide] results in decreased expression of GNAS-AS1 mRNA (PMID 27188386)
- [NOG protein co-treated with the compound co-treated with dorsomorphin co-treated with 4-(5-benzo(1,3)dioxol-5-yl-4-pyridin-2-yl-1H-imidazol-2-yl)benzamide] results in decreased expression of GNE mRNA (PMID 27188386)
- [NOG protein co-treated with the compound co-treated with dorsomorphin co-treated with 4-(5-benzo(1,3)dioxol-5-yl-4-pyridin-2-yl-1H-imidazol-2-yl)benzamide] results in decreased expression of GNG8 mRNA (PMID 27188386)
- [NOG protein co-treated with the compound co-treated with dorsomorphin co-treated with 4-(5-benzo(1,3)dioxol-5-yl-4-pyridin-2-yl-1H-imidazol-2-yl)benzamide] results in increased expression of GPAT3 mRNA (PMID 27188386)
- [NOG protein co-treated with the compound co-treated with dorsomorphin co-treated with 4-(5-benzo(1,3)dioxol-5-yl-4-pyridin-2-yl-1H-imidazol-2-yl)benzamide] results in decreased expression of GPM6B mRNA (PMID 27188386)
- [NOG protein co-treated with the compound co-treated with dorsomorphin co-treated with 4-(5-benzo(1,3)dioxol-5-yl-4-pyridin-2-yl-1H-imidazol-2-yl)benzamide] results in increased expression of GPNMB mRNA (PMID 27188386)
- [NOG protein co-treated with the compound co-treated with dorsomorphin co-treated with 4-(5-benzo(1,3)dioxol-5-yl-4-pyridin-2-yl-1H-imidazol-2-yl)benzamide] results in decreased expression of GPR153 mRNA (PMID 27188386)
- [NOG protein co-treated with the compound co-treated with dorsomorphin co-treated with 4-(5-benzo(1,3)dioxol-5-yl-4-pyridin-2-yl-1H-imidazol-2-yl)benzamide] results in decreased expression of GPR27 mRNA (PMID 27188386)
- [NOG protein co-treated with the compound co-treated with dorsomorphin co-treated with 4-(5-benzo(1,3)dioxol-5-yl-4-pyridin-2-yl-1H-imidazol-2-yl)benzamide] results in increased expression of GPR37 mRNA (PMID 27188386)
- [NOG protein co-treated with the compound co-treated with dorsomorphin co-treated with 4-(5-benzo(1,3)dioxol-5-yl-4-pyridin-2-yl-1H-imidazol-2-yl)benzamide] results in increased expression of GPR39 mRNA (PMID 27188386)
- [NOG protein co-treated with the compound co-treated with dorsomorphin co-treated with 4-(5-benzo(1,3)dioxol-5-yl-4-pyridin-2-yl-1H-imidazol-2-yl)benzamide] results in increased expression of GPR87 mRNA (PMID 27188386)
- [NOG protein co-treated with the compound co-treated with dorsomorphin co-treated with 4-(5-benzo(1,3)dioxol-5-yl-4-pyridin-2-yl-1H-imidazol-2-yl)benzamide] results in increased expression of GPRC5A mRNA (PMID 27188386)
- [NOG protein co-treated with the compound co-treated with dorsomorphin co-treated with 4-(5-benzo(1,3)dioxol-5-yl-4-pyridin-2-yl-1H-imidazol-2-yl)benzamide] results in increased expression of GPX3 mRNA (PMID 27188386)
- [NOG protein co-treated with the compound co-treated with dorsomorphin co-treated with 4-(5-benzo(1,3)dioxol-5-yl-4-pyridin-2-yl-1H-imidazol-2-yl)benzamide] results in decreased expression of GRAMD1C mRNA (PMID 27188386)
- [NOG protein co-treated with the compound co-treated with dorsomorphin co-treated with 4-(5-benzo(1,3)dioxol-5-yl-4-pyridin-2-yl-1H-imidazol-2-yl)benzamide] results in increased expression of GREM1 mRNA (PMID 27188386)
- [NOG protein co-treated with the compound co-treated with dorsomorphin co-treated with 4-(5-benzo(1,3)dioxol-5-yl-4-pyridin-2-yl-1H-imidazol-2-yl)benzamide] results in increased expression of GRHL1 mRNA (PMID 27188386)
- [NOG protein co-treated with the compound co-treated with dorsomorphin co-treated with 4-(5-benzo(1,3)dioxol-5-yl-4-pyridin-2-yl-1H-imidazol-2-yl)benzamide] results in increased expression of GRHL2 mRNA (PMID 27188386)

Compound: mercuric bromide (MeSH C042720)
